CD70

Ligands:
balertatug (antibody, binding; pKd 9.2; human)
balertatug (antibody, binding; pKd 9.4; human)
cusatuzumab (antibody, binding; pKd 10.7; human)